MNXR204644: reaction in the MetaNetX namespace

Reaction: NADH (MNXM10) + H(+) (MNXM1) + dopamine (MNXM205) = 3-tyramine (MNXM19135) + NAD(+) (MNXM8) + H2O (WATER)
Mass and charge balanced.
Compounds:
- NADH (MNXM10; chebi:57945), C21H27N7O14P2, charge -2, SMILES NC(=O)C1=CN([C@@H]2O[C@H](COP(=O)([O-])OP(=O)([O-])OC[C@H]3O[C@@H](N4C=NC5=C4N=CN=C5N)[C@H](O)[C@@H]3O)[C@@H](O)[C@H]2O)C=CC1
- H(+) (MNXM1; mnx:PROTON), H, charge 1, SMILES [H+]
- dopamine (MNXM205; chebi:59905), C8H12NO2, charge 1, SMILES [NH3+]CCC1=CC=C(O)C(O)=C1
- 3-tyramine (MNXM19135; chebi:144800), C8H12NO, charge 1, SMILES [NH3+]CCC1=CC=CC(O)=C1
- NAD(+) (MNXM8; chebi:57540), C21H26N7O14P2, charge -1, SMILES NC(=O)C1=CC=C[N+]([C@@H]2O[C@H](COP(=O)([O-])OP(=O)([O-])OC[C@H]3O[C@@H](N4C=NC5=C4N=CN=C5N)[C@H](O)[C@@H]3O)[C@@H](O)[C@H]2O)=C1
- H2O (WATER; mnx:WATER), H2O, charge 0, SMILES [H]O[H]

The same reaction in each source database:
- VMH DOPADH: h + Nicotinamide adenine dinucleotide - reduced + Dopamine => Water + Nicotinamide adenine dinucleotide + m-Tyramine
